Ptges3 (MGI:MGI:1929282)
Organism: Mus musculus
Type: Gene Ontology causal activity model

Annotated activities:
- Ptges3 acts causally upstream of or within cell population proliferation (acts on population of fibroblast) [mutant phenotype: PMID 17438133]
- Ptges3 acts causally upstream of or within glycogen biosynthetic process (occurs in liver) [mutant phenotype: PMID 17438133]
- Ptges3 acts causally upstream of or within skin development [mutant phenotype: PMID 17438133]
- Ptges3 acts causally upstream of or within lung saccule development (results in development of lung) [mutant phenotype: PMID 17438133]
- Ptges3 acts causally upstream of or within nuclear receptor-mediated glucocorticoid signaling pathway [mutant phenotype: PMID 17438133]
- Ptges3 acts causally upstream of or within prostaglandin biosynthetic process [mutant phenotype: PMID 17438133]